Model Exported from COBRA Toolbox (BioModels MODEL2408040004): Glyoxylate and dicarboxylate metabolism
Organism: an unnamed organism
1 reaction and 1 gene.

reaction | equation | compartment | EC | gene rule | PMID
R290: GST17 | Glycine + NAD+ + Tetrahydrofolate -> CO2 + Ammonia + Hydron + NADH + 5,10-Methylenetetrahydrofolate | cytoplasm | 1.8.1.4 | COBRAProtein48 [MELS_2028] | -